Curated chemical-gene interactions, Comparative Toxicogenomics Database
Organism: Mus musculus

Interactions in context:
- the compound inhibits the reaction [RANK Ligand affects the expression of ACP5 mRNA] (PMID 36563736)
- the compound inhibits the reaction [RANK Ligand results in increased phosphorylation of MAPK1 protein] (PMID 36563736)
- the compound inhibits the reaction [RANK Ligand results in increased phosphorylation of MAPK14 protein] (PMID 36563736)
- the compound inhibits the reaction [RANK Ligand results in increased phosphorylation of MAPK3 protein] (PMID 36563736)
- the compound inhibits the reaction [RANK Ligand results in increased phosphorylation of MAPK8 protein] (PMID 36563736)
- the compound inhibits the reaction [RANK Ligand affects the expression of NFATC1 mRNA] (PMID 36563736)
- the compound inhibits the reaction [Lipopolysaccharides results in increased phosphorylation of NFKBIA protein] (PMID 16934226)
- the compound inhibits the reaction [Lipopolysaccharides results in increased expression of NOS2 protein] (PMID 16934226)
- the compound inhibits the reaction [Lipopolysaccharides results in increased secretion of TNF protein] (PMID 16934226)

Effects on cell and tissue processes:
- the compound inhibits the reaction [INS protein results in increased establishment of protein localization to plasma membrane], in 3T3-L1 Cells (PMID 30591588)
- the compound inhibits the reaction [[INS protein results in increased establishment of protein localization to plasma membrane] which affects the localization of SLC2A4 protein], in 3T3-L1 Cells (PMID 30591588)
- the compound results in increased negative regulation of apoptotic process, in Basal Forebrain, Cell Line (PMID 20133810)
- the compound results in increased negative regulation of bone resorption, in Tibia (PMID 36563736)
- the compound results in increased negative regulation of osteoclast proliferation, in Knee Joint (PMID 36563736)
- the compound inhibits the reaction [RANK Ligand results in increased positive regulation of bone resorption], in Bone Marrow, Monocytes, Cell Line (PMID 36563736)
- the compound inhibits the reaction [RANK Ligand results in increased positive regulation of osteoclast proliferation], in Bone Marrow, Monocytes, Cell Line (PMID 36563736)

Compound: diosmetin (MeSH C039602)
